One subsystem of Staphylococcus aureus N315 (BioModels MODEL2007150001), a genome-scale metabolic model of Staphylococcus aureus: 15 reactions and 13 genes.
The model assigns no subsystems; reactions are grouped by the KEGG pathway of their KEGG reaction, so a group may be only a fragment of its pathway.

reaction | equation | compartment | EC | gene rule | PMID
UDP-N-acetylmuramate:NADP+ oxidoreductase | UDP-N-acetylmuramate + NAD+ <-> UDP-N-acetyl-3-(1-carboxyvinyl)-D-glucosamine + NADH | cytosol | 1.3.1.98 | SA0693 | -
UDP-N-acetylmuramate:NADP+ oxidoreductase | UDP-N-acetylmuramate + NADP+ <-> UDP-N-acetyl-3-(1-carboxyvinyl)-D-glucosamine + NADPH + H+ | cytosol | 1.3.1.98 | SA0693 | -
Phosphoenolpyruvate:UDP-N-acetyl-D-glucosamine | Phosphoenolpyruvate + UDP-N-acetyl-alpha-D-glucosamine <-> UDP-N-acetyl-3-(1-carboxyvinyl)-D-glucosamine + Orthophosphate | cytosol | 2.5.1.7 | SA1902 or SA1926 | -
D-AlanineD-Alanine ligase (ADP-forming) | ATP + 2 D-Alanine <-> ADP + Orthophosphate + D-Alanyl-D-alanine | cytosol | 6.3.2.4 | SA1887 | -
UDP-N-acetylmuramoyl-L-alanyl-D-glutamyl-L-lysine:alanyl-D-alanine | ATP + UDP-N-acetylmuramoyl-L-alanyl-gamma-D-glutamyl-L-lysine + D-Alanyl-D-alanine <-> ADP + Orthophosphate + UDPMurNAc(oyl-L-Ala-D-gamma-Glu-L-Lys-D-Ala-D-Ala) | cytosol | 6.3.2.10 | SA1886 | -
UDPMurAc(oyl-L-Ala-D-gamma-Glu-L-Lys-D-Ala-D-Ala):undecaprenyl- | UDPMurNAc(oyl-L-Ala-D-gamma-Glu-L-Lys-D-Ala-D-Ala) + all-trans-Undecaprenyl phosphate <-> UMP + MurAc(oyl-L-Ala-D-gamma-Glu-L-Lys-D-Ala-D-Ala)-diphospho-undecaprenol | cytosol | 2.7.8.13 | SA1025 | -
UDPMurAc(oyl-L-Ala-D-gamma-Glu-L-Lys-D-Ala-D-Ala):undecaprenyl- | UDP-N-acetylmuramoyl-L-alanyl-D-glutamyl-6-carboxy-L-lysyl-D-alanyl-D-alanine + all-trans-Undecaprenyl phosphate <-> UMP + Undecaprenyl-diphospho-N-acetylmuramoyl-L-alanyl-D-glutamyl-meso-2,6-diaminopimeloyl-D-alanyl-D-alanine | cytosol | 2.7.8.13 | SA1025 | -
UDP-N-acetylglucosamine-N-acetylmuramyl-(pentapeptide)pyrophosphoryl-undecaprenol N-acetylglucosamine transferase | Undecaprenyl-diphospho-N-acetylmuramoyl-L-alanyl-D-glutamyl-meso-2,6-diaminopimeloyl-D-alanyl-D-alanine + UDP-N-acetyl-alpha-D-glucosamine <-> Undecaprenyl-diphospho-N-acetylmuramoyl-(N-acetylglucosamine)-L-alanyl-D-glutamyl-meso-2,6-diaminopimeloyl-D-alanyl-D-alanine + UDP | cytosol | 2.4.1.227 | SA1251 | -
UDP-N-acetylglucosamine-N-acetylmuramyl-(pentapeptide)pyrophosphoryl-undecaprenol N-acetylglucosamine transferase | MurAc(oyl-L-Ala-D-gamma-Glu-L-Lys-D-Ala-D-Ala)-diphospho-undecaprenol + UDP-N-acetyl-alpha-D-glucosamine <-> Undecaprenyl-diphospho-N-acetylmuramoyl-(N-acetylglucosamine)-L-alanyl-gamma-D-glutamyl-L-lysyl-D-alanyl-D-alanine + UDP | cytosol | 2.4.1.227 | SA1251 | -
Undecaprenyl-diphospho-N-acetylmuramoyl-(N-acetylglucosamine)- | ATP + Undecaprenyl-diphospho-N-acetylmuramoyl-(N-acetylglucosamine)-L-alanyl-gamma-D-glutamyl-L-lysyl-D-alanyl-D-alanine + Ammonia <-> ADP + Orthophosphate + Undecaprenyl-diphospho-N-acetylmuramoyl-(N-acetylglucosamine)-L-alanyl-D-isoglutaminyl-L-lysyl-D-alanyl-D-alanine | cytosol | 6.3.5.13 | SA1707 or SA1708 | -
UDP-N-acetylmuramoyl-L-alanyl-D-glutamyl-meso-2,6- | ATP + UDP-N-acetylmuramoyl-L-alanyl-gamma-D-glutamyl-meso-2,6-diaminopimelate + D-Alanyl-D-alanine <-> ADP + Orthophosphate + UDP-N-acetylmuramoyl-L-alanyl-D-glutamyl-6-carboxy-L-lysyl-D-alanyl-D-alanine | cytosol | 6.3.2.10 | SA1886 | -
UDP-N-acetylmuramate:L-alanine ligase (ADP-forming) | ATP + UDP-N-acetylmuramate + L-Alanine <-> ADP + Orthophosphate + UDP-N-acetylmuramoyl-L-alanine | cytosol | 6.3.2.8 | SA1561 | -
UDP-N-acetylmuramoyl-L-alanine:D-glutamate ligase(ADP-forming) | ATP + UDP-N-acetylmuramoyl-L-alanine + D-Glutamate <-> ADP + Orthophosphate + UDP-N-acetylmuramoyl-L-alanyl-D-glutamate | cytosol | 6.3.2.9 | SA1026 | -
UDP-N-acetylmuramoyl-L-alanyl-D-glutamate:meso-2,6- | ATP + UDP-N-acetylmuramoyl-L-alanyl-D-glutamate + meso-2,6-Diaminoheptanedioate <-> ADP + Orthophosphate + UDP-N-acetylmuramoyl-L-alanyl-gamma-D-glutamyl-meso-2,6-diaminopimelate | cytosol | 6.3.2.13 | - | -
Undecaprenyl-diphosphate phosphohydrolase | C03543 + H2O <-> all-trans-Undecaprenyl phosphate + Orthophosphate | cytosol | 3.6.1.27 | SA0638 or SA1250 | -

Subsystem: Peptidoglycan biosynthesis